thiosulfate oxidation III (multienzyme complex)

Organisms with evidence: Aquifex aeolicus, Methylobacterium extorquens AM1, Paracoccus denitrificans, Paracoccus pantotrophus, Paracoccus versutus, Rhodopseudomonas palustris, Rhodovulum sulfidophilum, Starkeya novella
Source: MetaCyc
The source copy stores no step order; order and directions below are inferred from shared metabolites.

Reactions in order:
1. a [SoxY protein]-S-sulfanyl-L-cysteine + thiosulfate + 2 oxidized c-type cytochrome => a [SoxY protein]-S-(2-sulfodisulfanyl)-L-cysteine + 2 reduced c-type cytochrome + 2 H+ (EC 2.8.5.2; RXN-18796)
   enzyme: protein-thiosulfate transferase [Paracoccus pantotrophus], encoded by soxX (Q9LCV0) + soxA (O33434); located in periplasm (sensu Gram-negative Bacteria)
   follows step 5
2. a [SoxY protein]-S-(2-sulfodisulfanyl)-L-cysteine + H2O => a [SoxY protein]-S-disulfanyl-L-cysteine + sulfate + 2 H+ (EC 3.1.6.20; RXN-18797)
   enzyme: protein-S-thiocysteine-sulfate hydrolase [Paracoccus pantotrophus], encoded by soxB (P72177), soxA (O33434), soxX (Q9LCV0); located in periplasm (sensu Gram-negative Bacteria)
3. a [SoxY protein]-S-disulfanyl-L-cysteine + 3 H2O + 6 oxidized c-type cytochrome => a [SoxY protein]-S-sulfosulfanyl-L-cysteine + 6 reduced c-type cytochrome + 6 H+ (EC 1.8.2.6; RXN-18798)
   enzyme: SoxCD sulfane hydrogenase, gene not recorded (protein SoxD + SoxC)
   enzyme: SoxCD sulfane hydrogenase [Paracoccus pantotrophus], encoded by soxC, soxD; located in periplasm (sensu Gram-negative Bacteria)
4. a [SoxY protein]-L-cysteine + thiosulfate + 2 oxidized c-type cytochrome => a [SoxY protein]-S-sulfosulfanyl-L-cysteine + 2 reduced c-type cytochrome + 2 H+ (EC 2.8.5.2; RXN-11951)
   enzyme: protein-thiosulfate transferase [Allochromatium vinosum], encoded by soxA (Q1W3E4) + soxX (D3RVS6); cofactors: heme b
   enzyme: protein-thiosulfate transferase [Paracoccus pantotrophus], encoded by soxX (Q9LCV0) + soxA (O33434); located in periplasm (sensu Gram-negative Bacteria)
5. a [SoxY protein]-S-sulfosulfanyl-L-cysteine + H2O => a [SoxY protein]-S-sulfanyl-L-cysteine + sulfate + H+ (EC 3.1.6.20; RXN-11952)
   enzyme: protein-S-thiocysteine sulfate hydrolase [Allochromatium vinosum], encoded by soxB (Q1W3E6); cofactors: Mn2+
   enzyme: protein-S-thiocysteine-sulfate hydrolase [Paracoccus pantotrophus], encoded by soxB (P72177); located in periplasm (sensu Gram-negative Bacteria)
   enzyme: SoxB [Paracoccus pantotrophus], encoded by soxA (O33434), soxX (Q9LCV0); located in periplasm (sensu Gram-negative Bacteria)
   follows step 3

Genes (5): soxX, soxA, soxB, soxC, soxD

Identifier: PWY-5296
Synonyms: Sox enzyme system; Paracoccus sulfur oxidation pathway; PSO pathway
Pathway class: Thiosulfate Oxidation
Expected taxonomic range: Bacteria
References: PMID 16084835, 24030319, 10940005, 11425697, 9049021, 10795683, 11513876, 14651972, 11443084, 9260941

Summary:
General Background

Thiosulfate is a relatively stable environmentally abundant sulfur compound of intermediate oxidation state. Several pathways of thiosulfate oxidation are known. The two best understood pathways are the direct oxidation of thiosulfate to sulfate, catalyzed by the Sox enzyme system, and the indirect oxidation of thiosulfate through polythionate intermediates, the main of which is tetrathionate (see thiosulfate oxidation I (to tetrathionate)).

Two versions of the direct oxidation pathway are known. A number of facultatively chemo- or photolithotrophic organisms such as Paracoccus pantotrophus or Rhodovulum sulfidophilum, which possess the SoxCD proteins, oxidize a single molecule of thiosulfate to two molecules of sulfate (this pathway). Organisms that lack the SoxCD proteins utilize a different route, in which one molecule of thiosulfate is converted into only one molecule of sulfate while the other sulfur atom is added to inorganic sulfur globules that are deposited either in the periplasmic space or outside the cells (see thiosulfate oxidation IV (multienzyme complex)).

About This Pathway

Paracoccus pantotrophus is a Gram-negative, neutrophilic, facultatively lithoautotrophic bacterium that is able to grow with thiosulfate as an energy source using the first type of pathway. The organism posseses a periplasmic enzyme complex known as the Sox enzyme system (for sulfur oxidation) that is able to oxidize thiosulfate to sulfate with no intermediates [PMID 10940005].

The sox gene cluster of Paracoccus pantotrophus comprises at least two transcriptional units with 15 genes. Seven of these genes, soxXYZABCD, encode 4 proteins which can be combined in vitro to reconstitute an active Sox enzyme complex. The four proteins encoded by these seven genes are SoxXA, SoxYZ, SoxB, and SoxCD. SoxXA is a heterodimeric c-type cytochrome; SoxYZ is a heterodimeric protein that binds thiosulfate covalently. SoxB is a monomer that contains two manganese atoms [PMID 9260941]. SoxCD is an α2β2 heterotetramer composed of two units each of SoxC, a molybdenum cofactor-containing subunit, and SoxD, a diheme c-type cytochrome [PMID 10795683].

An in vitro reconstituted Sox system mediates not only thiosulfate, but also sulfite-, S0-, and hydrogen sulfide-dependent cytochrome c reduction [PMID 9260941, 11443084]. While thiosulfate oxidation yields eight electrons, sulfite oxidation follows the following equation, and yields only 2 electrons per mol substrate:

sulfite + H2O = sulfate + 2e- + 2H+

Sulfite oxidation does not require the presence of the SoxCD protein.

The overall reaction of thiosulfate oxidation is:

thiosulfate + 5 H2O = 2 sulfate + 8e- + 11H+

A model for the mechanism of the Sox system in Paracoccus pantotrophus has been proposed [PMID 11425697]. According to this model, the first step is the SoxXA-mediated binding of thiosulfate or sulfite to a cysteine residue of SoxY. When thiosulfate binds, a a [SoxY protein]-thiocysteine-S-sulfate is formed, which is then hydrolyzed by SoxB, liberating a sulfate, and forming a a [SoxY protein]-S-thiocysteine. SoxCD would then successively oxidize the outer sulfur atom, using three water molecules and forming a [SoxY protein]-L-cysteine-S-sulfate. Finally, the second sulfate group is hydrolyzed by SoxB, bringing the cysteine residue of SoxY to its initial condition.
